Organism: Syntrophus aciditrophicus (strain SB)

Sub-pathway: L-leucine from 3-methyl-2-oxobutanoate
Step 1 of 4: 2-isopropylmalate synthase, gene leuA (SYNAS_25700), UniProt Q2LWJ3, EC 2.3.3.13
  3-methyl-2-oxobutanoate + acetyl-CoA + H2O = (2S)-2-isopropylmalate + CoA + H(+) [RHEA:21524]
  Cofactors: Mn(2+)
  Location: Cytoplasm
  Evidence for the pathway: by sequence model
Step 2 of 4: 3-isopropylmalate dehydratase large subunit, gene leuC (SYNAS_25710), UniProt Q2LWJ2, EC 4.2.1.33
  (2R,3S)-3-isopropylmalate = (2S)-2-isopropylmalate [RHEA:32287]
  Cofactors: [4Fe-4S] cluster
  Evidence for the pathway: by sequence model
Step 2 of 4: 3-isopropylmalate dehydratase small subunit, gene leuD (SYNAS_25720), UniProt Q2LWJ1, EC 4.2.1.33
  (2R,3S)-3-isopropylmalate = (2S)-2-isopropylmalate [RHEA:32287]
  Function: Catalyzes the isomerization between 2-isopropylmalate and 3-isopropylmalate, via the formation of 2-isopropylmaleate.
  Evidence for the pathway: by sequence model

Pathway: L-leucine biosynthesis (amino-acid biosynthesis) in Syntrophus aciditrophicus (strain SB).
